MNXR172860: oligo-alginate lyase

Reaction: (1,4-beta-D-Glucuronan)n-1 + Glucuronate = (1,4-beta-D-Glucuronan)n
Not balanced or not checked.
Compounds:
- (1,4-beta-D-Glucuronan)n-1 (MNXM1100203; sabiorkM:31123)
- Glucuronate (MNXM1102445; sabiorkM:26257)
- (1,4-beta-D-Glucuronan)n (MNXM1100204; sabiorkM:31124)
EC numbers: 4.2.2.26 (oligo-alginate lyase)

The same reaction in each source database:
- SABIO-RK 15083: (1,4-beta-D-Glucuronan)n = Glucuronate + (1,4-beta-D-Glucuronan)n-1
